Regulation of cysteine dioxygenase degradation is mediated by intracellular cysteine levels and the ubiquitin–26 S proteasome system in the living rat
Regulation of cysteine dioxygenase degradation is mediated by intracellular cysteine levels and the ubiquitin–26 S proteasome system in the living rat. John E. Dominy, et al. Biochem J. 2006 Feb 15;394(Pt 1):267-273. PMC1386025, F1

CDO catalyses the first step in the CSAD pathway, cysteine→CSA→hypotaurine→taurine (highlighted in boldface), and shunts cysteine towards the production of CSA, pyruvate, sulphate, hypotaurine and taurine. For the purpose of clarity, multistep pathways apart from the CSAD route have been condensed to a single arrow. ‘?’, unidentified enzyme.
